CTP biosynthesis via de novo pathway in Pseudomonas putida (strain ATCC 47054 / DSM 6125 / CFBP 8728 / NCIMB 11950 / KT2440)

Class: Pyrimidine metabolism

Sub-pathway: UDP from UMP (UMPK route)
Step 1 of 1: Uridylate kinase, gene pyrH (PP_1593), UniProt Q88MH8, EC 2.7.4.22
  UMP + ATP = UDP + ADP [RHEA:24400]
  Regulation: Inhibited by UTP.
  Location: Cytoplasm
  Evidence for the pathway: by sequence model

Sub-pathway: CTP from UDP
Step 2 of 2: CTP synthase, gene pyrG (PP_1610), UniProt Q88MG1, EC 6.3.4.2
  UTP + L-glutamine + ATP + H2O = CTP + L-glutamate + ADP + phosphate + 2 H(+) [RHEA:26426]
  L-glutamine + H2O = L-glutamate + NH4(+) [RHEA:15889]
  UTP + NH4(+) + ATP = CTP + ADP + phosphate + 2 H(+) [RHEA:16597]
  Regulation: Allosterically activated by GTP, when glutamine is the substrate; GTP has no effect on the reaction when ammonia is the substrate. The allosteric effector GTP functions by stabilizing the protein conformation that binds the tetrahedral intermediate(s) formed during glutamine hydrolysis. Inhibited by the product CTP, via allosteric rather than competitive inhibition.
  Evidence for the pathway: by sequence model
